Gene cluster studied by experiment.
Organism: Bacteroides fragilis
Genome: CR626927.1, 973099-1007603
Loci: BF9343_0759-BF9343_0777
Evidence: enzyme activity assay
PMID: 27288925+21539815

Genes in order:

BF9343_0759, 1-1452 (-): transporter, TC 2.A.38.1.1
BF9343_0760, 1457-2797 (-): signal transduction protein, TrkA_C,TrkA_C
BF9343_0761 (dxs), 2836-4782 (-): putative 1-deoxy-D-xylulose 5-phosphate synthase
BF9343_0762, 5281-6624 (-): conserved hypothetical protein
BF9343_0763, 6621-6917 (-): putative transmembrane protein
BF9343_0764, 7123-7770 (+): putative phosphoglycolate phosphatase
BF9343_0765, 7850-9406 (-): putative secreted sulfatase
BF9343_0766, 9427-11502 (-): CAZyme, GH36
BF9343_0767, 11512-12894 (-): CAZyme, GH29
BF9343_0768, 12897-14348 (-): putative sulfatase
BF9343_0769, 14463-16445 (-): conserved hypothetical protein
BF9343_0770, 16458-19643 (-): transporter, TC 1.B.14.6.1
BF9343_0771, 19829-23914 (+): transcription factor, HTH_AraC,HTH_AraC,DBD-SUPERFAMILY + 0035607
BF9343_0772, 24081-25505 (-): transporter, TC 2.A.1.14.25
BF9343_0773, 25970-27319 (+): CAZyme, GH29
BF9343_0774, 27338-28585 (+): hypothetical protein
BF9343_0775, 28906-32352 (-): conserved hypothetical protein
BF9343_0776, 32463-33503 (-): transporter, TC 9.B.97.3.1
BF9343_0777, 33711-34505 (-): transporter, TC 2.A.64.2.1

The entry described above is galactomannan degradation locus of Bacteroides fragilis (PUL0180).